Pathway figure: Apical signals inhibit nuclear YAP localisation
Paper: YAP and TAZ in epithelial stem cells: A sensor for cell polarity, mechanical forces and tissue damage. Ahmed Elbediwy, et al. Bioessays. 2016 Jul;38(7):644-653. PMC5031209, F2
Possible Homo sapiens genes, matched automatically to the figure's text: SRC, RHO, EGFR

Caption: Apical signals inhibit nuclear YAP localisation. A: In columnar epithelia, YAP/TAZ is cytoplasmic in differentiated cells with an apical domain and nuclear in basal layer stem cells which lack an apical domain and contact the basal lamina ECM via Integrins. B: Crumbs‐Merlin‐Kibra‐Salvador‐MST‐LATS signalling (the canonical Hippo pathway) leads to phosphorylation of YAP/TAZ and retention in the cytoplasm (due to binding to 14‐3‐3 proteins) despite contact with the ECM. Thus, strong apical Hippo signalling is able to overcome basal Integrin signalling to maintain YAP/TAZ in the cytoplasm.
